EC 3.4.22.28: picornain 3C (BRENDA) (part 5 of 7)
Reaction: Selective cleavage of Gln-/-Gly bond in the poliovirus polyprotein. In other picornavirus reactions Glu may be substituted for Gln, and Ser or Thr for Gly

Costenaro, L.; Kaczmarska, Z.; Arnan, C.; Janowski, R.; Coutard, B.; Sola, M.; Gorbalenya, A.E.; Norder, H.; Canard, B.; Coll, M. Structural basis for antiviral inhibition of the main protease, 3C, from human enterovirus 93 (2011), J. Virol., 85, 10764-10773.
Organisms: Enterovirus B93
Substrates and products: Ac-RHSVGATLEALFQGPPVYREIKIS-NH2 + H2O -> Ac-RHSVGATLEALFQ + GPPVYREIKIS-NH2
Inhibitors (-): ethyl (2E,4S)-4-([(2S)-2-[3-[[(5-methyl-1,2-oxazol-3-yl)carbonyl]amino]-2-oxopyridin-1(2H)-yl]pent-4-ynoyl]amino)-5-[(3R)-2-oxopyrrolidin-3-yl]pent-2-enoate (compound AG7404); rupintrivir
Variants: C147A (inactive mutant)
pH optimum: 7.2 (assay at)
Temperature optimum: 30 °C (assay at)
Crystal structure: crystal structure of 3Cpro alone and in complex with the anti-HRV molecules compound (AG7404) and rupintrivir (AG7088) at resolutions of 1.9, 1.3, and 1.5 A is reported. This 20.2-kDa cysteine protease adopts a chymotrypsin-like fold with a catalytic triad, Cys147-His40-Glu71, located in the cleft between the two six-stranded barrels. The residues that form the inhibitor binding pockets are highly conserved among EV 3Cpros, which explains the broad activity of compounds developed initially against a specific virus
Cloning: cloned and expressed in Escherichia coli as a His-tagged fusion protein
Purification: using Ni-NTA chromatography
Names used: 3C protease; 3Cpro

Mukherjee, A.; Morosky, S.; Delorme-Axford, E.; Dybdahl-Sissoko, N.; Oberste, M.; Wang, T.; Coyne, C. The coxsackievirus B 3Cpro protease cleaves MAVS and TRIF to attenuate host type I interferon and apoptotic signaling (2011), PLoS Pathog., 7, e1001311.
Organisms: Coxsackievirus B3
Natural substrates and products: mitochondrial antiviral signaling protein + H2O -> ? (3Cpro-mediated MAVS cleavage occurs within its proline-rich region, leads to its relocalization from the mitochondrial membrane, and ablates its downstream signaling); Toll/IL-1 receptor domain-containing adaptor inducing interferon-beta + H2O -> ? (3Cpro cleaves both the N- and C-terminal domains of TRIF and localizes with TRIF to signalosome complexes within the cytoplasm)
Function: physiological function (infection of cells with coxsackievirus leads to the cleavage of the adaptor molecules MAVS and TRIF through 3Cpro, indicating that a single protease suppresses innate immune signaling through two pathways. 3Cpro cleaves specific residues within MAVS and TRIF that render these molecules deficient in type I IFN signaling and apoptotic signaling)
Variants: C147A (inactive mutant does not induce the appearance of a MAVS cleavage product)
Names used: 3Cpro protease

Youell, J.; Fordham, D.; Firman, K. Production and single-step purification of EGFP and a biotinylated version of the Human Rhinovirus 14 3C protease (2011), Protein Expr. Purif., 79, 258-262.
Organisms: Rhinovirus B14
Cloning: expressed in Escherichia coli
Purification: using a DEAE column
Application: molecular biology (a protein-tagging system for purification of EGFP from Escherichia coli using a single-step glutathione column purification and release of EGFP from the column using a variant of Human Rhinovirus 14 3C is described. A biotinylated variant of Human Rhinovirus 14 3C protease (bHR3Cp) is constructed, which includes a factor Xa or thrombin cleavage site between the protease gene and the biotinylation signal. This system readily allows attachment of the protease to a variety of surfaces and subsequent release using either thrombin or factor Xa proteases)
Names used: 3C protease; 3Cpro

Wu, C.; Cai, Q.; Chen, C.; Li, N.; Peng, X.; Cai, Y.; Yin, K.; Chen, X.; Wang, X.; Zhang, R.; Liu, L.; Chen, S.; Li, J.; Lin, T. Structures of Enterovirus 71 3C proteinase (strain E2004104-TW-CDC) and its complex with rupintrivir (2013), Acta Crystallogr. Sect. D, 69, 866-871.
Organisms: Enterovirus A71, Enterovirus A71 E2004104-TW-CDC
Protein: A9XG43 [Enterovirus A71, Enterovirus A71 E2004104-TW-CDC]
Substrates and products: Dabcyl-KRTATVQGPSLDFE-Edans + H2O -> Dabcyl-KRTATVQ + GPSLDFE-Edans [Enterovirus A71, Enterovirus A71 E2004104-TW-CDC]
Inhibitors (-): rupintrivir (potent inhibitor) [Enterovirus A71]
Crystal structure: in complex with rupintrivir, hanging drop vapor diffusion method, using 100 mM Tris-HCl pH 8.5, 25% (w/v) PEG 4000, 0.8 M lithium chloride [Enterovirus A71]
Cloning: expressed in Escherichia coli BL21(DE3) cells [Enterovirus A71]
Purification: Ni-NTA column chromatography and DEAE column chromatography [Enterovirus A71]
Names used: 3C proteinase [Enterovirus A71]; 3Cpro [Enterovirus A71]

Raran-Kurussi, S.; Toezser, J.; Cherry, S.; Tropea, J.E.; Waugh, D.S. Differential temperature dependence of tobacco etch virus and rhinovirus 3C proteases (2013), Anal. Biochem., 436, 142-144.
Organisms: Human rhinovirus sp., tobacco etch virus
Substrates and products: SLEVLFQGPVRR + H2O -> SLEVLFQ + GPVRR [Human rhinovirus sp.]; TENLYFQSGTRR + H2O -> TENLYFQ + SGTRR [tobacco etch virus]
KM: 0.037 mM for TENLYFQSGTRR (at pH 8.0 and 30°C) [tobacco etch virus]; 0.087 mM for TENLYFQSGTRR (at pH 8.0 and 4°C) [tobacco etch virus]; 0.099 mM for SLEVLFQGPVRR (at pH 8.0 and 4°C) [Human rhinovirus sp.]; 0.391 mM for SLEVLFQGPVRR (at pH 8.0 and 30°C) [Human rhinovirus sp.]
kcat: 0.036 s-1 for TENLYFQSGTRR (at pH 8.0 and 4°C) [tobacco etch virus]; 0.22 s-1 for TENLYFQSGTRR (at pH 8.0 and 30°C) [tobacco etch virus]; 0.41 s-1 for SLEVLFQGPVRR (at pH 8.0 and 4°C) [Human rhinovirus sp.]; 2.38 s-1 for SLEVLFQGPVRR (at pH 8.0 and 30°C) [Human rhinovirus sp.]
kcat/KM: 0.41 mM-1 s-1 for TENLYFQSGTRR (at pH 8.0 and 4°C) [tobacco etch virus]; 4.14 mM-1 s-1 for SLEVLFQGPVRR (at pH 8.0 and 4°C) [Human rhinovirus sp.]; 6.09 mM-1 s-1 for SLEVLFQGPVRR (at pH 8.0 and 30°C) [Human rhinovirus sp.]; 6.95 mM-1 s-1 for TENLYFQSGTRR (at pH 8.0 and 30°C) [tobacco etch virus]
Temperature optimum: 30 °C [tobacco etch virus, Human rhinovirus sp.]
Names used: 3C protease [tobacco etch virus, Human rhinovirus sp.]

Shang, L.; Zhang, S.; Yang, X.; Sun, J.; Li, L.; Cui, Z.; He, Q.; Guo, Y.; Sun, Y.; Yin, Z. Biochemical characterization of recombinant enterovirus 71 3C protease with fluorogenic model peptide substrates and development of a biochemical assay (2015), Antimicrob. Agents Chemother., 59, 1827-1836.
Organisms: Enterovirus A71
Protein: E7E815 (Fuyang)
Substrates and products: (2-(N-methylamino)benzoyl)-IEALFQGPPK(2,4-dinitrophenyl)-FR + H2O -> (2-(N-methylamino)benzoyl)-IEALFQ + GPPK(2,4-dinitrophenyl)-FR (most efficient substrate); 2-(N-methylamino)benzoyl-DEAMEQGVSDYIK-2,4-dinitrophenyl + H2O -> 2-(N-methylamino)benzoyl-DEAMEQ + GVSDYIK-2,4-dinitrophenyl; 2-(N-methylamino)benzoyl-IAALFQGPPK(2,4-dinitrophenyl)FR + H2O -> 2-(N-methylamino)benzoyl-IAALFQ + GPPK(2,4-dinitrophenyl)FR; 2-(N-methylamino)benzoyl-IEAAFQGPPK(2,4-dinitrophenyl)FR + H2O -> 2-(N-methylamino)benzoyl-IEAAFQ + GPPK(2,4-dinitrophenyl)FR; 2-(N-methylamino)benzoyl-IEAAFQGPPK(2,4-dinitrophenyl)FR + H2O -> 2-(N-methylamino)benzoyl-IEAAFQ + GPPK(2,4-dinitrophenyl)FR (poor substrate); 2-(N-methylamino)benzoyl-IEALAQGPPK(2,4-dinitrophenyl)FR + H2O -> 2-(N-methylamino)benzoyl-IEALAQ + GPPK(2,4-dinitrophenyl)FR (poor substrate); 2-(N-methylamino)benzoyl-IEALFQSPPK(2,4-dinitrophenyl)FR + H2O -> 2-(N-methylamino)benzoyl-IEALFQ + SPPK(2,4-dinitrophenyl)FR (poor substrate); 2-(N-methylamino)benzoyl-IEALKQGPPK(2,4-dinitrophenyl)FR + H2O -> 2-(N-methylamino)benzoyl-IEALKQ + GPPK(2,4-dinitrophenyl)FR (poor substrate); 2-(N-methylamino)benzoyl-IEFLFQGPPK(2,4-dinitrophenyl)FR + H2O -> 2-(N-methylamino)benzoyl-IEFLFQ + GPPK(2,4-dinitrophenyl)FR (poor substrate); 2-(N-methylamino)benzoyl-IELLFQGPPK(2,4-dinitrophenyl)FR + H2O -> 2-(N-methylamino)benzoyl-IELLFQ + GPPK(2,4-dinitrophenyl)FR; 2-(N-methylamino)benzoyl-IELLFQGPPK(2,4-dinitrophenyl)FR + H2O -> 2-(N-methylamino)benzoyl-IELLFQ + GPPK(2,4-dinitrophenyl)FR (poor substrate); 2-(N-methylamino)benzoyl-LFAGFQGAYSGAK-2,4-dinitrophenyl + H2O -> 2-(N-methylamino)benzoyl-LFAGFQ + GAYSGAK-2,4-dinitrophenyl; 2-(N-methylamino)benzoyl-QTGTIQGDRVADK-2,4-dinitrophenyl + H2O -> 2-(N-methylamino)benzoyl-QTGTIQ + GDRVADK-2,4-dinitrophenyl (poor substrate); 2-(N-methylamino)benzoyl-RQAVTQGFPTELK-2,4-dinitrophenyl + H2O -> 2-(N-methylamino)benzoyl-RQAVTQ + GFPTELK-2,4-dinitrophenyl; 2-(N-methylamino)benzoyl-RTATVQGPSLDFK-2,4-dinitrophenyl + H2O -> 2-(N-methylamino)benzoyl-RTATVQ + GPSLDFK-2,4-dinitrophenyl; 2-(N-methylamino)benzoyl-TSAVLQSGFRK-(2,4-dinitrophenyl)-Met + H2O -> 2-(N-methylamino)benzoyl-TSAVLQ + SGFRK-(2,4-dinitrophenyl)-Met; Dabcyl-IEALFQGPPKFRE-Edans + H2O -> Dabcyl-IEALFQ + GPPKFRE-Edans; Dabcyl-RTATVQGPSLDFKE-Edans + H2O -> Dabcyl-RTATVQ + GPSLDFKE-Edans; Dabcyl-TSAVLQSGFRKM-Edans + H2O -> Dabcyl-TSAVLQ + SGFRKM-Edans (poor substrate)
Metals and ions: NaCl (highest proteolytic activity is at 150 mM NaCl)
KM: 0.0431 mM for (2-(N-methylamino)benzoyl)-IEALFQGPPK(2,4-dinitrophenyl)-FR (in 50 mM Tris, pH 7.0, at 30°C); 0.0482 mM for 2-(N-methylamino)benzoyl-IELLFQGPPK(2,4-dinitrophenyl)FR (in 50 mM Tris, pH 7.0, at 30°C); 0.0582 mM for 2-(N-methylamino)benzoyl-RTATVQGPSLDFK-2,4-dinitrophenyl (in 50 mM Tris, pH 7.0, at 30°C); 0.0632 mM for Dabcyl-IEALFQGPPKFRE-Edans (in 50 mM Tris, pH 7.0, at 30°C); 0.0667 mM for 2-(N-methylamino)benzoyl-IEAAFQGPPK(2,4-dinitrophenyl)FR (in 50 mM Tris, pH 7.0, at 30°C); 0.0735 mM for 2-(N-methylamino)benzoyl-DEAMEQGVSDYIK-2,4-dinitrophenyl (in 50 mM Tris, pH 7.0, at 30°C); 0.075 mM for 2-(N-methylamino)benzoyl-TSAVLQSGFRK-(2,4-dinitrophenyl)-Met (in 50 mM Tris, pH 7.0, at 30°C); 0.075 mM for 2-(N-methylamino)benzoyl-IAALFQGPPK(2,4-dinitrophenyl)FR (in 50 mM Tris, pH 7.0, at 30°C); 0.0825 mM for Dabcyl-RTATVQGPSLDFKE-Edans (in 50 mM Tris, pH 7.0, at 30°C); 0.0924 mM for 2-(N-methylamino)benzoyl-RQAVTQGFPTELK-2,4-dinitrophenyl (in 50 mM Tris, pH 7.0, at 30°C)
kcat: 0.0003 s-1 for 2-(N-methylamino)benzoyl-TSAVLQSGFRK-(2,4-dinitrophenyl)-Met (in 50 mM Tris, pH 7.0, at 30°C); 0.0005 s-1 for 2-(N-methylamino)benzoyl-DEAMEQGVSDYIK-2,4-dinitrophenyl (in 50 mM Tris, pH 7.0, at 30°C); 0.002 s-1 for Dabcyl-RTATVQGPSLDFKE-Edans (in 50 mM Tris, pH 7.0, at 30°C); 0.0027 s-1 for 2-(N-methylamino)benzoyl-IAALFQGPPK(2,4-dinitrophenyl)FR (in 50 mM Tris, pH 7.0, at 30°C); 0.0028 s-1 for Dabcyl-IEALFQGPPKFRE-Edans (in 50 mM Tris, pH 7.0, at 30°C); 0.003 s-1 for 2-(N-methylamino)benzoyl-RQAVTQGFPTELK-2,4-dinitrophenyl (in 50 mM Tris, pH 7.0, at 30°C); 0.0035 s-1 for 2-(N-methylamino)benzoyl-RTATVQGPSLDFK-2,4-dinitrophenyl (in 50 mM Tris, pH 7.0, at 30°C); 0.004 s-1 for 2-(N-methylamino)benzoyl-IELLFQGPPK(2,4-dinitrophenyl)FR (in 50 mM Tris, pH 7.0, at 30°C); 0.005 s-1 for 2-(N-methylamino)benzoyl-IEAAFQGPPK(2,4-dinitrophenyl)FR (in 50 mM Tris, pH 7.0, at 30°C); 0.0085 s-1 for (2-(N-methylamino)benzoyl)-IEALFQGPPK(2,4-dinitrophenyl)-FR (in 50 mM Tris, pH 7.0, at 30°C)
kcat/KM: 0.0045 mM-1 s-1 for 2-(N-methylamino)benzoyl-TSAVLQSGFRK-(2,4-dinitrophenyl)-Met (in 50 mM Tris, pH 7.0, at 30°C); 0.007 mM-1 s-1 for 2-(N-methylamino)benzoyl-DEAMEQGVSDYIK-2,4-dinitrophenyl (in 50 mM Tris, pH 7.0, at 30°C); 0.024 mM-1 s-1 for Dabcyl-RTATVQGPSLDFKE-Edans (in 50 mM Tris, pH 7.0, at 30°C); 0.036 mM-1 s-1 for 2-(N-methylamino)benzoyl-IAALFQGPPK(2,4-dinitrophenyl)FR (in 50 mM Tris, pH 7.0, at 30°C); 0.037 mM-1 s-1 for 2-(N-methylamino)benzoyl-RQAVTQGFPTELK-2,4-dinitrophenyl (in 50 mM Tris, pH 7.0, at 30°C); 0.045 mM-1 s-1 for Dabcyl-IEALFQGPPKFRE-Edans (in 50 mM Tris, pH 7.0, at 30°C); 0.06 mM-1 s-1 for 2-(N-methylamino)benzoyl-RTATVQGPSLDFK-2,4-dinitrophenyl (in 50 mM Tris, pH 7.0, at 30°C); 0.075 mM-1 s-1 for 2-(N-methylamino)benzoyl-IEAAFQGPPK(2,4-dinitrophenyl)FR (in 50 mM Tris, pH 7.0, at 30°C); 0.083 mM-1 s-1 for 2-(N-methylamino)benzoyl-IELLFQGPPK(2,4-dinitrophenyl)FR (in 50 mM Tris, pH 7.0, at 30°C); 1.97 mM-1 s-1 for (2-(N-methylamino)benzoyl)-IEALFQGPPK(2,4-dinitrophenyl)-FR (in 50 mM Tris, pH 7.0, at 30°C)
pH optimum: 7
Temperature optimum: 30 °C
Stability: changes in salt concentration from 100 mM to 500 mM NaCl produce little effect on the enzymatic activity.
Organic solvents: DMSO (no significant difference in protease cleavage efficiency is observed with DMSO concentrations of 0.5% to 10% (v/v))
Cloning: expressed in Escherichia coli BL21(DE3) cells
Purification: Ni-NTA column chromatography and Superdex 200 gel filtration
Names used: 3C protease

Herod, M.R.; Prince, C.A.; Skilton, R.J.; Ward, V.K.; Cooper, J.B.; Clarke, I.N. Structure-based design and functional studies of novel noroviral 3C protease chimaeras offer insights into substrate specificity (2014), Biochem. J., 464, 461-472.
Organisms: Norwalk virus
Substrates and products: N-acetyl-DEFQLQ-4-nitroanilide + H2O -> N-acetyl-DEFQLQ + 4-nitroaniline
KM: 2.33 mM for N-acetyl-DEFQLQ-4-nitroanilide (pH and temperature not specified in the publication)
kcat: 0.08 s-1 for N-acetyl-DEFQLQ-4-nitroanilide (pH and temperature not specified in the publication)
kcat/KM: 0.034 mM-1 s-1 for N-acetyl-DEFQLQ-4-nitroanilide (pH and temperature not specified in the publication)
Subunits: x * 18000, SDS-PAGE
Molecular weight: 18000 Da (x * 18000, SDS-PAGE)
Cloning: expressed in Escherichia coli BL21(DE3) cells
Names used: 3C protease; NS6 protease

Roque Rosell, N.R.; Mokhlesi, L.; Milton, N.E.; Sweeney, T.R.; Zunszain, P.A.; Curry, S.; Leatherbarrow, R.J. Design and synthesis of irreversible inhibitors of foot-and-mouth disease virus 3C protease (2014), Bioorg. Med. Chem. Lett., 24, 490-494.
Organisms: Foot-and-mouth disease virus
Substrates and products: Dabcyl-APAKQLLD(Edans)FDLLK + H2O -> Dabcyl-APAKQ + LLD(Edans)FDLLK
Inhibitors (-): 1-acetyl-L-prolyl-L-alanyl-N-[(2E,4S)-7-amino-1-(benzyloxy)-1,7-dioxohept-2-en-4-yl]-6-ammonio-L-norleucinamide; 1-acetyl-L-prolyl-L-alanyl-N-[(2E,4S)-7-amino-1-ethoxy-1,7-dioxohept-2-en-4-yl]-3-(1H-imidazol-3-ium-2-yl)-L-alaninamide; 1-acetyl-L-prolyl-L-alanyl-N-[(2E,4S)-7-amino-1-ethoxy-1,7-dioxohept-2-en-4-yl]-5-ammonio-L-norvalinamide; 1-acetyl-L-prolyl-L-alanyl-N-[(2E,4S)-7-amino-1-ethoxy-1,7-dioxohept-2-en-4-yl]-N5-[amino(iminio)methyl]-L-ornithinamide; 1-acetyl-L-prolyl-L-alanyl-N-[(2E,4S)-7-amino-1-ethoxy-1,7-dioxohept-2-en-4-yl]-N6-[amino(iminio)methyl]-L-lysinamide; 1-acetyl-L-prolyl-L-alanyl-N-[(2E,4S)-7-amino-1-ethoxy-1,7-dioxohept-2-en-4-yl]glycinamide; 1-acetyl-L-prolyl-L-alanyl-N-[(2E,4S)-7-amino-1-[methoxy(methyl)amino]-1,7-dioxohept-2-en-4-yl]-6-ammonio-L-norleucinamide; 1-acetyl-L-prolyl-L-alanyl-N1-[(2E,4S)-7-amino-1-ethoxy-1,7-dioxohept-2-en-4-yl]-L-glutamamide; 1-acetyl-L-prolyl-L-alanyl-N6-acetyl-N-[(2E,4S)-7-amino-1-ethoxy-1,7-dioxohept-2-en-4-yl]-L-lysinamide; 1-acetyl-L-prolyl-N-[(2S)-1-[[(2E,4S)-7-amino-1-ethoxy-1,7-dioxohept-2-en-4-yl]amino]-4-ammonio-1-oxobutan-2-yl]-L-alaninamide; 1-acetyl-L-prolyl-N-[(2S)-1-[[(2E,4S)-7-amino-1-ethoxy-1,7-dioxohept-2-en-4-yl]amino]-4-[[amino(iminio)methyl]amino]-1-oxobutan-2-yl]-L-alaninamide; 1-benzoylprolyl-L-alanyl-N-[(2E,4S)-7-amino-1-ethoxy-1,7-dioxohept-2-en-4-yl]-6-ammonio-L-norleucinamide; 1-benzylprolyl-L-alanyl-N-[(2E,4S)-7-amino-1-ethoxy-1,7-dioxohept-2-en-4-yl]-6-ammonio-L-norleucinamide; 1-[(4-methylphenyl)sulfonyl]prolyl-L-alanyl-N-[(2E,4S)-7-amino-1-ethoxy-1,7-dioxohept-2-en-4-yl]-6-ammonio-L-norleucinamide; ethyl (2E,4S)-4-[(N6-acetyllysyl)amino]-7-amino-7-oxohept-2-enoate; N-benzoyl-L-alanyl-N-[(2E,4S)-7-amino-1-ethoxy-1,7-dioxohept-2-en-4-yl]-6-ammonio-L-norleucinamide; N6-(1-acetylprolylalanyl)-N-[(2E,4S)-7-amino-1-ethoxy-1,7-dioxohept-2-en-4-yl]lysinamide; N6-(N-acetylalanyl)-N-[(2E,4S)-7-amino-1-ethoxy-1,7-dioxohept-2-en-4-yl]lysinamide; N6-(N-acetylalanylprolylalanyl)-N-[(2E,4S)-7-amino-1-ethoxy-1,7-dioxohept-2-en-4-yl]lysinamide; N6-(prolylalanyl)-N-[(2E,4S)-7-amino-1-ethoxy-1,7-dioxohept-2-en-4-yl]lysinamide
IC50: 0.00043 mM for 1-benzoylprolyl-L-alanyl-N-[(2E,4S)-7-amino-1-ethoxy-1,7-dioxohept-2-en-4-yl]-6-ammonio-L-norleucinamide (at pH 7.4 and 37°C); 0.00064 mM for N6-(N-acetylalanylprolylalanyl)-N-[(2E,4S)-7-amino-1-ethoxy-1,7-dioxohept-2-en-4-yl]lysinamide (at pH 7.4 and 37°C); 0.00068 mM for N6-(1-acetylprolylalanyl)-N-[(2E,4S)-7-amino-1-ethoxy-1,7-dioxohept-2-en-4-yl]lysinamide (at pH 7.4 and 37°C); 0.00084 mM for 1-acetyl-L-prolyl-L-alanyl-N-[(2E,4S)-7-amino-1-ethoxy-1,7-dioxohept-2-en-4-yl]-N5-[amino(iminio)methyl]-L-ornithinamide (at pH 7.4 and 37°C); 0.0012 mM for 1-acetyl-L-prolyl-L-alanyl-N-[(2E,4S)-7-amino-1-ethoxy-1,7-dioxohept-2-en-4-yl]-N6-[amino(iminio)methyl]-L-lysinamide (at pH 7.4 and 37°C); 0.0015 mM for 1-benzylprolyl-L-alanyl-N-[(2E,4S)-7-amino-1-ethoxy-1,7-dioxohept-2-en-4-yl]-6-ammonio-L-norleucinamide (at pH 7.4 and 37°C); 0.0016 mM for 1-[(4-methylphenyl)sulfonyl]prolyl-L-alanyl-N-[(2E,4S)-7-amino-1-ethoxy-1,7-dioxohept-2-en-4-yl]-6-ammonio-L-norleucinamide (at pH 7.4 and 37°C); 0.0023 mM for N-benzoyl-L-alanyl-N-[(2E,4S)-7-amino-1-ethoxy-1,7-dioxohept-2-en-4-yl]-6-ammonio-L-norleucinamide (at pH 7.4 and 37°C); 0.0027 mM for 1-acetyl-L-prolyl-L-alanyl-N-[(2E,4S)-7-amino-1-ethoxy-1,7-dioxohept-2-en-4-yl]-5-ammonio-L-norvalinamide (at pH 7.4 and 37°C); 0.0038 mM for 1-acetyl-L-prolyl-N-[(2S)-1-[[(2E,4S)-7-amino-1-ethoxy-1,7-dioxohept-2-en-4-yl]amino]-4-[[amino(iminio)methyl]amino]-1-oxobutan-2-yl]-L-alaninamide (at pH 7.4 and 37°C); 0.0046 mM for N6-(prolylalanyl)-N-[(2E,4S)-7-amino-1-ethoxy-1,7-dioxohept-2-en-4-yl]lysinamide (at pH 7.4 and 37°C); 0.0077 mM for 1-acetyl-L-prolyl-L-alanyl-N-[(2E,4S)-7-amino-1-(benzyloxy)-1,7-dioxohept-2-en-4-yl]-6-ammonio-L-norleucinamide (at pH 7.4 and 37°C); 0.0098 mM for 1-acetyl-L-prolyl-L-alanyl-N-[(2E,4S)-7-amino-1-ethoxy-1,7-dioxohept-2-en-4-yl]-3-(1H-imidazol-3-ium-2-yl)-L-alaninamide (at pH 7.4 and 37°C); 0.017 mM for N6-(N-acetylalanyl)-N-[(2E,4S)-7-amino-1-ethoxy-1,7-dioxohept-2-en-4-yl]lysinamide (at pH 7.4 and 37°C); 0.021 mM for 1-acetyl-L-prolyl-N-[(2S)-1-[[(2E,4S)-7-amino-1-ethoxy-1,7-dioxohept-2-en-4-yl]amino]-4-ammonio-1-oxobutan-2-yl]-L-alaninamide (at pH 7.4 and 37°C); 0.053 mM for 1-acetyl-L-prolyl-L-alanyl-N1-[(2E,4S)-7-amino-1-ethoxy-1,7-dioxohept-2-en-4-yl]-L-glutamamide (at pH 7.4 and 37°C); 0.066 mM for 1-acetyl-L-prolyl-L-alanyl-N-[(2E,4S)-7-amino-1-[methoxy(methyl)amino]-1,7-dioxohept-2-en-4-yl]-6-ammonio-L-norleucinamide (at pH 7.4 and 37°C); 0.13 mM for 1-acetyl-L-prolyl-L-alanyl-N6-acetyl-N-[(2E,4S)-7-amino-1-ethoxy-1,7-dioxohept-2-en-4-yl]-L-lysinamide (at pH 7.4 and 37°C); 0.6 mM for ethyl (2E,4S)-4-[(N6-acetyllysyl)amino]-7-amino-7-oxohept-2-enoate (IC50 above 0.6 mM, at pH 7.4 and 37°C); 2.8 mM for 1-acetyl-L-prolyl-L-alanyl-N-[(2E,4S)-7-amino-1-ethoxy-1,7-dioxohept-2-en-4-yl]glycinamide (at pH 7.4 and 37°C)
Names used: 3C protease; 3Cpro

Ang, M.J.; Lau, Q.Y.; Ng, F.M.; Then, S.W.; Poulsen, A.; Cheong, Y.K.; Ngoh, Z.X.; Tan, Y.W.; Peng, J.; Keller, T.H.; Hill, J.; Chu, J.J.; Brian Chia, C.S. Peptidomimetic ethyl propenoate covalent inhibitors of the enterovirus 71 3C protease: a P2-P4 study (2016), J. Enzyme Inhib. Med. Chem., 31, 332-339.
Organisms: Enterovirus A71
Inhibitors (-): rupintrivir
IC50: 0.0073 mM for rupintrivir (pH and temperature not specified in the publication)
Names used: 3C protease

Kobayashi, M.; Arias, C.; Garabedian, A.; Palmenberg, A.C.; Mohr, I. Site-specific cleavage of the host poly(A) binding protein by the encephalomyocarditis virus 3C proteinase stimulates viral replication (2012), J. Virol., 86, 10686-10694.
Organisms: Encephalomyocarditis virus
Natural substrates and products: poly(A) binding protein + H2O -> ? (the enzyme cleaves poly(A) binding protein within the C-terminal domain at Q437/G438)
Function: physiological function (host poly(A) binding protein cleavage by 3C proteainase regulates encephalomyocarditis virus replication)
Variants: H46A/C159A (catalytically inactive mutant)
Cloning: expressed in Escherichia coli BL21(DE3)pLysS cells
Names used: 3C proteinase

Kim, Y.; Lovell, S.; Tiew, K.C.; Mandadapu, S.R.; Alliston, K.R.; Battaile, K.P.; Groutas, W.C.; Chang, K.O. Broad-spectrum antivirals against 3C or 3C-like proteases of picornaviruses, noroviruses, and coronaviruses (2012), J. Virol., 86, 11754-11762.
Organisms: Human poliovirus 1, Human poliovirus 1 Mahoney, Human rhinovirus sp.
Protein: HRV, strains 18, 51, and 68 [Human rhinovirus sp.]
Substrates and products: Dabcyl-KTSAVLQSGFRKME-EDANS + H2O -> Dabcyl-KTSAVLQ + SGFRKME-EDANS [Human poliovirus 1, Human poliovirus 1 Mahoney]; Edans-DFHLQGP-Dabcyl + H2O -> Edans-DFHLQ + GP-Dabcyl [Human rhinovirus sp.]
Inhibitors (-): (2S)-2-([N-[(benzyloxy)carbonyl]-L-leucyl]amino)-1-hydroxy-3-(2-oxopyrrolidin-3-yl)propane-1-sulfonic acid [Human poliovirus 1, Human rhinovirus sp.]; efficiency of inhibitors in inhibition of virus replication, quantitative realtime PCR expression analysis, overview [Human poliovirus 1, Human rhinovirus sp.]; N2-[(benzyloxy)carbonyl]-N-[(2S)-1-oxo-3-(2-oxopyrrolidin-3-yl)propan-2-yl]-L-leucinamide [Human poliovirus 1, Human rhinovirus sp.]; N2-[(benzyloxy)carbonyl]-N-[(2S)-3,4-dioxo-1-(2-oxopyrrolidin-3-yl)-4-(propan-2-ylamino)butan-2-yl]-L-leucinamide [Human poliovirus 1, Human rhinovirus sp.]; rupintrivir [Human poliovirus 1, Human rhinovirus sp.]
IC50: 0.0002 mM for (2S)-2-([N-[(benzyloxy)carbonyl]-L-leucyl]amino)-1-hydroxy-3-(2-oxopyrrolidin-3-yl)propane-1-sulfonic acid (pH 8.0, 37°C, recombinant enzyme) [Human rhinovirus sp.]; 0.00034 mM for rupintrivir (pH 8.0, 37°C, recombinant enzyme) [Human rhinovirus sp.]; 0.00055 mM for N2-[(benzyloxy)carbonyl]-N-[(2S)-3,4-dioxo-1-(2-oxopyrrolidin-3-yl)-4-(propan-2-ylamino)butan-2-yl]-L-leucinamide (pH 8.0, 37°C, recombinant enzyme) [Human rhinovirus sp.]; 0.00065 mM for N2-[(benzyloxy)carbonyl]-N-[(2S)-1-oxo-3-(2-oxopyrrolidin-3-yl)propan-2-yl]-L-leucinamide (pH 8.0, 37°C, recombinant enzyme) [Human rhinovirus sp.]; 0.00177 mM for (2S)-2-([N-[(benzyloxy)carbonyl]-L-leucyl]amino)-1-hydroxy-3-(2-oxopyrrolidin-3-yl)propane-1-sulfonic acid (pH 8.0, 37°C, recombinant enzyme) [Human poliovirus 1]; 0.00183 mM for rupintrivir (pH 8.0, 37°C, recombinant enzyme) [Human poliovirus 1]; 0.00202 mM for N2-[(benzyloxy)carbonyl]-N-[(2S)-1-oxo-3-(2-oxopyrrolidin-3-yl)propan-2-yl]-L-leucinamide (pH 8.0, 37°C, recombinant enzyme) [Human poliovirus 1]; 0.00284 mM for N2-[(benzyloxy)carbonyl]-N-[(2S)-3,4-dioxo-1-(2-oxopyrrolidin-3-yl)-4-(propan-2-ylamino)butan-2-yl]-L-leucinamide (pH 8.0, 37°C, recombinant enzyme) [Human poliovirus 1]
pH optimum: 7 (assay at) [Human rhinovirus sp.]; 8 (assay at) [Human poliovirus 1]
Temperature optimum: 37 °C (assay at) [Human rhinovirus sp., Human poliovirus 1]
Crystal structure: purified recombinant enzyme bound to inhibitor GC376, X-ray diffraction structure determination and analysis at 1.6 A resolution, molecular replacement [Human poliovirus 1]
Application: drug development (the conserved key site of the enzyme may serve as attractive target for the design of broad-spectrum antivirals for multiple viruses in the supercluster) [Human rhinovirus sp., Human poliovirus 1]
Names used: 3C protease [Human rhinovirus sp., Human poliovirus 1]; 3C-like protease [Human rhinovirus sp.]; 3cLpro [Human rhinovirus sp.]; 3Cpro [Human rhinovirus sp., Human poliovirus 1]

Zhou, Z.; Mogensen, M.M.; Powell, P.P.; Curry, S.; Wileman, T. Foot-and-mouth disease virus 3C protease induces fragmentation of the Golgi compartment and blocks intra-Golgi transport (2013), J. Virol., 87, 11721-11729.
Organisms: Foot-and-mouth disease virus
Natural substrates and products: ERGIC53 protein + H2O -> ?; membrin + H2O -> ?
Function: physiological function (the enzyme induces fragmentation of the Golgi compartment and blocks intra-Golgi transport. Inhibition of microtubule re-growth also requires the enzyme's protease activity. The block of intra-Golgi transport is imposed by separate actions of the enzyme possibly through degradation of proteins required for intra-Golgi transport)
Variants: C142A (active mutant); C142L (active mutant); C142S (active mutant); C163L (inactive mutant)
Names used: 3C protease; 3Cpro

Lei, X.; Xiao, X.; Xue, Q.; Jin, Q.; He, B.; Wang, J. Cleavage of interferon regulatory factor 7 by enterovirus 71 3C suppresses cellular responses (2013), J. Virol., 87, 1690-1698.
Organisms: Enterovirus A71
Natural substrates and products: interferon regulatory factor 7 + H2O -> ? (cleavage occurs at the Q189-S190 junction within the constitutive activation domain); TRIF protein + H2O -> ?
Function: physiological function (the control of interferon regulatory factor 7 by 3C protease represents a viral mechanism to escape cellular responses)
Names used: 3C protease

Tan, J.; George, S.; Kusov, Y.; Perbandt, M.; Anemueller, S.; Mesters, J.R.; Norder, H.; Coutard, B.; Lacroix, C.; Leyssen, P.; Neyts, J.; Hilgenfeld, R. 3C protease of enterovirus 68: structure-based design of Michael acceptor inhibitors and their broad-spectrum antiviral effects against picornaviruses (2013), J. Virol., 87, 4339-4351.
Organisms: Enterovirus D68, Enterovirus D68 3799
Substrates and products: Dabcyl-KEALFQGPPQFE-Edans + H2O -> Dabcyl-KEALFQ + GPPQFE-Edans (best substrate) [Enterovirus D68, Enterovirus D68 3799]; Dabcyl-TAKVQGPGFD-Edans + H2O -> Dabcyl-TAKVQ + GPGFD-Edans [Enterovirus D68, Enterovirus D68 3799]
Inhibitors (-): 3-amino-6-([[(2S)-1-([(2S,3E)-5-ethoxy-5-oxo-1-[(3S)-2-oxopyrrolidin-3-yl]pent-3-en-2-yl]amino)-1-oxo-3-phenylpropan-2-yl]amino]oxy)-6-methyl-4-oxoheptanoic acid [Enterovirus D68]; 4-amino-7-([[(2S)-1-([(2S,3E)-5-ethoxy-5-oxo-1-[(3S)-2-oxopyrrolidin-3-yl]pent-3-en-2-yl]amino)-1-oxo-3-phenylpropan-2-yl]amino]oxy)-7-methyl-5-oxooctanoic acid [Enterovirus D68]; ethyl (2E,4S)-4-([N-[(benzyloxy)carbonyl]-L-phenylalanyl]amino)-5-[(3S)-2-oxopyrrolidin-3-yl]pent-2-enoate [Enterovirus D68]; ethyl (2E,4S)-4-[(N-[5-[(tert-butoxycarbonyl)amino]-6-hydroxy-2-methyl-4-oxoheptan-2-yl]-L-phenylalanyl)amino]-5-[(3S)-2-oxopyrrolidin-3-yl]pent-2-enoate [Enterovirus D68]; ethyl (2E,4S)-4-[(tert-butoxycarbonyl)amino]-5-[(3S)-2-oxopyrrolidin-3-yl]pent-2-enoate [Enterovirus D68]; ethyl (2E,4S)-4-[[N-(5-amino-6-hydroxy-2-methyl-4-oxohexan-2-yl)-L-phenylalanyl]amino]-5-[(3S)-2-oxopyrrolidin-3-yl]pent-2-enoate (most potent inhibitor) [Enterovirus D68]; ethyl (2E,4S)-4-[[N-(5-[[(9H-fluoren-9-ylmethoxy)carbonyl]amino]-6-hydroxy-2-methyl-4-oxoheptan-2-yl)-L-phenylalanyl]amino]-5-[(3S)-2-oxopyrrolidin-3-yl]pent-2-enoate [Enterovirus D68]; ethyl (2E,4S)-4-[[N-(tert-butoxycarbonyl)-L-phenylalanyl]amino]-5-[(3S)-2-oxopyrrolidin-3-yl]pent-2-enoate [Enterovirus D68]
Crystal structure: sitting drop vapor diffusion method, using 0.07 M sodium acetate (pH 4.6), 5-15% (w/v) PEG 4000, and 10-30% (v/v) glycerol [Enterovirus D68]
Cloning: expressed in Escherichia coli Tuner (DE3) cells [Enterovirus D68]
Purification: HisTrap column chromatography and Superdex 75 gel filtration [Enterovirus D68]
Names used: 3C protease [Enterovirus D68]; 3Cpro [Enterovirus D68]

Wang, D.; Fang, L.; Wei, D.; Zhang, H.; Luo, R.; Chen, H.; Li, K.; Xiao, S. Hepatitis A virus 3C protease cleaves NEMO to impair induction of beta interferon (2014), J. Virol., 88, 10252-10258.
Organisms: Hepatovirus A
Natural substrates and products: nuclear factor-kappaB essential modulator + H2O -> ? (the enzyme cleaves the substrate at the Q304 residue, negating its signaling adaptor function)
Function: physiological function (the enzyme disrupts nuclear factor-kappaB essential modulator-mediated interferon-beta induction)
Names used: 3C protease; 3Cpro

Ye, S.; Xia, H.; Dong, C.; Cheng, Z.; Xia, X.; Zhang, J.; Zhou, X.; Hu, Y. Identification and characterization of Iflavirus 3C-like protease processing activities (2012), Virology, 428, 136-145.
Organisms: Ectropis obliqua virus
Metals and ions: Mn2+ or Ca2+ do not affect protease activity
Inhibitors (-): 4-chloromercuribenzenesulfonate (strong inhibition at 0.05 mM); Cu2+ (5 mM decreases protease activity remarkably relative to the level of activity before the extra cations were added); Hg2+ (5 mM decreases protease activity remarkably relative to the level of activity before the extra cations were added); methyl methanethiosulfonate (almost complete inhibition at 0.05 mM); N-ethylmaleimide (almost complete inhibition at 0.05 mM); Na+ (the enzyme is strongly inhibited by 200 mM Na+); phenylmethylsulfonyl fluoride; Zn2+ (5 mM decreases protease activity remarkably relative to the level of activity before the extra cations were added)
Variants: C238A (inactive); D2299A (the mutant shows much weaker autocatalytic processing activity compared to the wild type); H2261A (inactive)
Subunits: x * 34000, SDS-PAGE
Molecular weight: 34000 Da (x * 34000, SDS-PAGE)
pH optimum: 7.5
Temperature optimum: 22 °C
Cloning: expressed in Escherichia coli BL21(DE3) cells
Purification: Ni-NTA column chromatography
Names used: 3C-like protease; 3CL

Zeng, D.; Ma, Y.; Zhang, R.; Nie, Q.; Cui, Z.; Wang, Y.; Shang, L.; Yin, Z. Synthesis and structure-activity relationship of alpha-keto amides as enterovirus 71 3C protease inhibitors (2016), Bioorg. Med. Chem. Lett., 26, 1762-1766 .
Organisms: Enterovirus A71
Protein: EV71
Substrates and products: usage of a fluorescence resonance energy transfer (FRET)-based enzyme assay for activity determination
Inhibitors (-): inhibitor synthesis and assay for their biochemical and antiviral activities, structure-activity relationship (SAR) study, ligand docking, overview. The small moieties are primarily tolerated at P1' and the introduction of para-fluoro benzyl at P2 notably improves the inhibitor's potency; N-[(2S)-1-oxo-3-[(3S)-2-oxopiperidin-3-yl]propan-2-yl]-Nalpha-[(2E)-3-phenylprop-2-enoyl]-L-phenylalaninamide; N-[(2S)-1-oxo-3-[(3S)-2-oxopyrrolidin-3-yl]propan-2-yl]-Nalpha-[(2E)-3-phenylprop-2-enoyl]-L-phenylalaninamide; N-[(2S)-3,4-dioxo-1-[(3S)-2-oxopiperidin-3-yl]-4-(pentylamino)butan-2-yl]-Nalpha-[(2E)-3-phenylprop-2-enoyl]-L-phenylalaninamide; N-[(2S)-3,4-dioxo-1-[(3S)-2-oxopiperidin-3-yl]-4-(phenylamino)butan-2-yl]-Nalpha-[(2E)-3-phenylprop-2-enoyl]-L-phenylalaninamide; N-[(2S)-3,4-dioxo-1-[(3S)-2-oxopiperidin-3-yl]-4-(propan-2-ylamino)butan-2-yl]-4-fluoro-Nalpha-[(2E)-3-phenylprop-2-enoyl]-L-phenylalaninamide (docking modeling); N-[(2S)-3,4-dioxo-1-[(3S)-2-oxopiperidin-3-yl]-4-(propan-2-ylamino)butan-2-yl]-Nalpha-[(2E)-3-phenylprop-2-enoyl]-L-phenylalaninamide; N-[(2S)-3,4-dioxo-1-[(3S)-2-oxopiperidin-3-yl]-4-(propylamino)butan-2-yl]-4-fluoro-Nalpha-[(2E)-3-phenylprop-2-enoyl]-L-phenylalaninamide; N-[(2S)-3,4-dioxo-1-[(3S)-2-oxopiperidin-3-yl]-4-(propylamino)butan-2-yl]-Nalpha-[(2E)-3-phenylprop-2-enoyl]-L-phenylalaninamide; N-[(2S)-3,4-dioxo-1-[(3S)-2-oxopyrrolidin-3-yl]-4-(phenylamino)butan-2-yl]-Nalpha-[(2E)-3-phenylprop-2-enoyl]-L-phenylalaninamide; N-[(2S)-3,4-dioxo-1-[(3S)-2-oxopyrrolidin-3-yl]-4-(propan-2-ylamino)butan-2-yl]-Nalpha-[(2E)-3-phenylprop-2-enoyl]-L-phenylalaninamide; N-[(2S)-4-(benzylamino)-3,4-dioxo-1-[(3S)-2-oxopiperidin-3-yl]butan-2-yl]-Nalpha-[(2E)-3-phenylprop-2-enoyl]-L-phenylalaninamide; N-[(2S)-4-(benzylamino)-3,4-dioxo-1-[(3S)-2-oxopyrrolidin-3-yl]butan-2-yl]-Nalpha-[(2E)-3-phenylprop-2-enoyl]-L-phenylalaninamide; N-[(2S)-4-(butylamino)-3,4-dioxo-1-[(3S)-2-oxopiperidin-3-yl]butan-2-yl]-Nalpha-[(2E)-3-phenylprop-2-enoyl]-L-phenylalaninamide; N-[(2S)-4-(butylamino)-3,4-dioxo-1-[(3S)-2-oxopyrrolidin-3-yl]butan-2-yl]-Nalpha-[(2E)-3-phenylprop-2-enoyl]-L-phenylalaninamide; N-[(2S)-4-(cyclohexylamino)-3,4-dioxo-1-[(3S)-2-oxopiperidin-3-yl]butan-2-yl]-4-fluoro-Nalpha-[(2E)-3-phenylprop-2-enoyl]-L-phenylalaninamide; N-[(2S)-4-(cyclohexylamino)-3,4-dioxo-1-[(3S)-2-oxopiperidin-3-yl]butan-2-yl]-Nalpha-[(2E)-3-phenylprop-2-enoyl]-L-phenylalaninamide; N-[(2S)-4-(cyclohexylamino)-3,4-dioxo-1-[(3S)-2-oxopyrrolidin-3-yl]butan-2-yl]-Nalpha-[(2E)-3-phenylprop-2-enoyl]-L-phenylalaninamide; N-[(2S)-4-(cyclopropylamino)-3,4-dioxo-1-[(3S)-2-oxopiperidin-3-yl]butan-2-yl]-4-fluoro-Nalpha-[(2E)-3-phenylprop-2-enoyl]-L-phenylalaninamide; N-[(2S)-4-(cyclopropylamino)-3,4-dioxo-1-[(3S)-2-oxopiperidin-3-yl]butan-2-yl]-Nalpha-[(2E)-3-phenylprop-2-enoyl]-L-phenylalaninamide; N-[(2S)-4-(dodecylamino)-3,4-dioxo-1-[(3S)-2-oxopiperidin-3-yl]butan-2-yl]-Nalpha-[(2E)-3-phenylprop-2-enoyl]-L-phenylalaninamide; N-[(2S)-4-(hexylamino)-3,4-dioxo-1-[(3S)-2-oxopiperidin-3-yl]butan-2-yl]-Nalpha-[(2E)-3-phenylprop-2-enoyl]-L-phenylalaninamide; N-[(2S)-4-(methylamino)-3,4-dioxo-1-[(3S)-2-oxopiperidin-3-yl]butan-2-yl]-Nalpha-[(2E)-3-phenylprop-2-enoyl]-L-phenylalaninamide; N-[(2S)-4-(tert-butylamino)-3,4-dioxo-1-[(3S)-2-oxopiperidin-3-yl]butan-2-yl]-Nalpha-[(2E)-3-phenylprop-2-enoyl]-L-phenylalaninamide; N-[(2S)-4-[(2-methylpropyl)amino]-3,4-dioxo-1-[(3S)-2-oxopiperidin-3-yl]butan-2-yl]-Nalpha-[(2E)-3-phenylprop-2-enoyl]-L-phenylalaninamide; N-[(2S)-4-[(4-methylphenyl)amino]-3,4-dioxo-1-[(3S)-2-oxopiperidin-3-yl]butan-2-yl]-Nalpha-[(2E)-3-phenylprop-2-enoyl]-L-phenylalaninamide; N-[(2S)-4-[(4-nitrophenyl)amino]-3,4-dioxo-1-[(3S)-2-oxopiperidin-3-yl]butan-2-yl]-Nalpha-[(2E)-3-phenylprop-2-enoyl]-L-phenylalaninamide; N-[(2S)-4-[(furan-2-ylmethyl)amino]-3,4-dioxo-1-[(3S)-2-oxopiperidin-3-yl]butan-2-yl]-Nalpha-[(2E)-3-phenylprop-2-enoyl]-L-phenylalaninamide; Nalpha-(tert-butoxycarbonyl)-N-[(2S)-4-(cyclopropylamino)-3,4-dioxo-1-[(3S)-2-oxopiperidin-3-yl]butan-2-yl]-4-fluoro-L-phenylalaninamide
Inhibitors (-): Nalpha-[(benzyloxy)carbonyl]-N-[(2S)-3,4-dioxo-1-[(3S)-2-oxopiperidin-3-yl]-4-(propan-2-ylamino)butan-2-yl]-4-fluoro-L-phenylalaninamide; rupintrivir
IC50: 0.00054 mM for N-[(2S)-1-oxo-3-[(3S)-2-oxopiperidin-3-yl]propan-2-yl]-Nalpha-[(2E)-3-phenylprop-2-enoyl]-L-phenylalaninamide (51 mM Tris, pH 7.0, 150 mM NaCl, 1 mM EDTA, 2 mM DTT, 10% glycerol, 30°C, substrate (2-(N-methylamino)benzoyl)-IEALFQGPPK(2,4-dinitrophenyl)-FR); 0.00132 mM for N-[(2S)-3,4-dioxo-1-[(3S)-2-oxopiperidin-3-yl]-4-(propan-2-ylamino)butan-2-yl]-4-fluoro-Nalpha-[(2E)-3-phenylprop-2-enoyl]-L-phenylalaninamide (73 mM Tris, pH 7.0, 150 mM NaCl, 1 mM EDTA, 2 mM DTT, 10% glycerol, 30°C, substrate (2-(N-methylamino)benzoyl)-IEALFQGPPK(2,4-dinitrophenyl)-FR); 0.00134 mM for N-[(2S)-3,4-dioxo-1-[(3S)-2-oxopiperidin-3-yl]-4-(propan-2-ylamino)butan-2-yl]-Nalpha-[(2E)-3-phenylprop-2-enoyl]-L-phenylalaninamide (57 mM Tris, pH 7.0, 150 mM NaCl, 1 mM EDTA, 2 mM DTT, 10% glycerol, 30°C, substrate (2-(N-methylamino)benzoyl)-IEALFQGPPK(2,4-dinitrophenyl)-FR); 0.00142 mM for Nalpha-[(benzyloxy)carbonyl]-N-[(2S)-3,4-dioxo-1-[(3S)-2-oxopiperidin-3-yl]-4-(propan-2-ylamino)butan-2-yl]-4-fluoro-L-phenylalaninamide (77 mM Tris, pH 7.0, 150 mM NaCl, 1 mM EDTA, 2 mM DTT, 10% glycerol, 30°C, substrate (2-(N-methylamino)benzoyl)-IEALFQGPPK(2,4-dinitrophenyl)-FR); 0.00152 mM for N-[(2S)-4-(cyclopropylamino)-3,4-dioxo-1-[(3S)-2-oxopiperidin-3-yl]butan-2-yl]-4-fluoro-Nalpha-[(2E)-3-phenylprop-2-enoyl]-L-phenylalaninamide (75 mM Tris, pH 7.0, 150 mM NaCl, 1 mM EDTA, 2 mM DTT, 10% glycerol, 30°C, substrate (2-(N-methylamino)benzoyl)-IEALFQGPPK(2,4-dinitrophenyl)-FR); 0.00178 mM for Nalpha-(tert-butoxycarbonyl)-N-[(2S)-4-(cyclopropylamino)-3,4-dioxo-1-[(3S)-2-oxopiperidin-3-yl]butan-2-yl]-4-fluoro-L-phenylalaninamide (78 mM Tris, pH 7.0, 150 mM NaCl, 1 mM EDTA, 2 mM DTT, 10% glycerol, 30°C, substrate (2-(N-methylamino)benzoyl)-IEALFQGPPK(2,4-dinitrophenyl)-FR); 0.00188 mM for N-[(2S)-3,4-dioxo-1-[(3S)-2-oxopiperidin-3-yl]-4-(propylamino)butan-2-yl]-4-fluoro-Nalpha-[(2E)-3-phenylprop-2-enoyl]-L-phenylalaninamide (74 mM Tris, pH 7.0, 150 mM NaCl, 1 mM EDTA, 2 mM DTT, 10% glycerol, 30°C, substrate (2-(N-methylamino)benzoyl)-IEALFQGPPK(2,4-dinitrophenyl)-FR); 0.0023 mM for rupintrivir (pH and temperature not specified in the publication); 0.00332 mM for N-[(2S)-4-(cyclopropylamino)-3,4-dioxo-1-[(3S)-2-oxopiperidin-3-yl]butan-2-yl]-Nalpha-[(2E)-3-phenylprop-2-enoyl]-L-phenylalaninamide (64 mM Tris, pH 7.0, 150 mM NaCl, 1 mM EDTA, 2 mM DTT, 10% glycerol, 30°C, substrate (2-(N-methylamino)benzoyl)-IEALFQGPPK(2,4-dinitrophenyl)-FR); 0.00371 mM for N-[(2S)-4-(cyclohexylamino)-3,4-dioxo-1-[(3S)-2-oxopiperidin-3-yl]butan-2-yl]-4-fluoro-Nalpha-[(2E)-3-phenylprop-2-enoyl]-L-phenylalaninamide (76 mM Tris, pH 7.0, 150 mM NaCl, 1 mM EDTA, 2 mM DTT, 10% glycerol, 30°C, substrate (2-(N-methylamino)benzoyl)-IEALFQGPPK(2,4-dinitrophenyl)-FR); 0.00381 mM for N-[(2S)-1-oxo-3-[(3S)-2-oxopyrrolidin-3-yl]propan-2-yl]-Nalpha-[(2E)-3-phenylprop-2-enoyl]-L-phenylalaninamide (50 mM Tris, pH 7.0, 150 mM NaCl, 1 mM EDTA, 2 mM DTT, 10% glycerol, 30°C, substrate (2-(N-methylamino)benzoyl)-IEALFQGPPK(2,4-dinitrophenyl)-FR); 0.00408 mM for N-[(2S)-4-(methylamino)-3,4-dioxo-1-[(3S)-2-oxopiperidin-3-yl]butan-2-yl]-Nalpha-[(2E)-3-phenylprop-2-enoyl]-L-phenylalaninamide (62 mM Tris, pH 7.0, 150 mM NaCl, 1 mM EDTA, 2 mM DTT, 10% glycerol, 30°C, substrate (2-(N-methylamino)benzoyl)-IEALFQGPPK(2,4-dinitrophenyl)-FR); 0.00486 mM for N-[(2S)-4-(cyclohexylamino)-3,4-dioxo-1-[(3S)-2-oxopiperidin-3-yl]butan-2-yl]-Nalpha-[(2E)-3-phenylprop-2-enoyl]-L-phenylalaninamide (59 mM Tris, pH 7.0, 150 mM NaCl, 1 mM EDTA, 2 mM DTT, 10% glycerol, 30°C, substrate (2-(N-methylamino)benzoyl)-IEALFQGPPK(2,4-dinitrophenyl)-FR); 0.00507 mM for N-[(2S)-4-[(2-methylpropyl)amino]-3,4-dioxo-1-[(3S)-2-oxopiperidin-3-yl]butan-2-yl]-Nalpha-[(2E)-3-phenylprop-2-enoyl]-L-phenylalaninamide (65 mM Tris, pH 7.0, 150 mM NaCl, 1 mM EDTA, 2 mM DTT, 10% glycerol, 30°C, substrate (2-(N-methylamino)benzoyl)-IEALFQGPPK(2,4-dinitrophenyl)-FR); 0.00622 mM for N-[(2S)-3,4-dioxo-1-[(3S)-2-oxopiperidin-3-yl]-4-(propylamino)butan-2-yl]-Nalpha-[(2E)-3-phenylprop-2-enoyl]-L-phenylalaninamide (63 mM Tris, pH 7.0, 150 mM NaCl, 1 mM EDTA, 2 mM DTT, 10% glycerol, 30°C, substrate (2-(N-methylamino)benzoyl)-IEALFQGPPK(2,4-dinitrophenyl)-FR)